NOTCH3: innate immunity interactions
Curated in InnateDB. Organism: Homo sapiens.

- CTCF interacts with NOTCH3 (physical association; NOTCH3 dna). chromatin immunoprecipitation assay, T cell, acute lymphoblastic leukemia cell line, PMID 24984200
- CTCFL interacts with NOTCH3 (physical association; NOTCH3 dna). chromatin immunoprecipitation assay, T cell, acute lymphoblastic leukemia cell line, PMID 24984200
- ZFP41 interacts with NOTCH3 (physical association). anti tag coimmunoprecipitation, epithelial cell, embryonic kidney cell line, PMID 26186194